# Antazoline Drug Metabolism Action Pathway (PW145834)

Organism: Homo sapiens
Category: Drug Action

## Compounds and other labels in the diagram
Antazoline